4beta-hydroxymethyl-4alpha-methyl-5alpha-cholest-7-en-3beta-ol (cpd45756) in ModelSEED biochemistry

formula C29H50O2, charge 0, mass 430.713; SMILES CC(C)CCC[C@@H](C)[C@H]1CC[C@H]2C3=CC[C@@H]4[C@](C)(CC[C@H](O)[C@]4(C)CO)[C@H]3CC[C@]12C; InChIKey DWEXIFLNCXYYAA-QQHSWTODSA-N

MetaCyc CPD-21722

Formed in:
- NADH + O2 + H+ + 4,4-Dimethyl-5alpha-cholest-7-en-3beta-ol => H2O + NAD + 4beta-hydroxymethyl-4alpha-methyl-5alpha-cholest-7-en-3beta-ol (rxn60120)
Consumed in:
- NADH + O2 + H+ + 4beta-hydroxymethyl-4alpha-methyl-5alpha-cholest-7-en-3beta-ol => 2 H2O + NAD + 3beta-hydroxy-4alpha-methyl-5alpha-cholest-7-ene-4beta-carbaldehyde (rxn57165)